1,4-dihydroxy-2-naphthoate biosynthesis in Vibrio vulnificus (strain CMCP6)

Class: Quinol/quinone metabolism

Sub-pathway: 1,4-dihydroxy-2-naphthoate from chorismate
Step 2 of 7: 2-succinyl-5-enolpyruvyl-6-hydroxy-3-cyclohexene-1-carboxylate synthase, gene menD (VV1_3172), UniProt Q8D820, EC 2.2.1.9
  isochorismate + 2-oxoglutarate + H(+) = 5-enolpyruvoyl-6-hydroxy-2-succinyl-cyclohex-3-ene-1-carboxylate + CO2 [RHEA:25593]
  Cofactors: Mg(2+), Mn(2+), thiamine diphosphate
  Function: Catalyzes the thiamine diphosphate-dependent decarboxylation of 2-oxoglutarate and the subsequent addition of the resulting succinic semialdehyde-thiamine pyrophosphate anion to isochorismate to yield 2-succinyl-5-enolpyruvyl-6-hydroxy-3-cyclohexene-1-carboxylate (SEPHCHC).
  Evidence for the pathway: by sequence model
